Hypothetical biosynthesis pathway for piperine
Recent advances in piperine and its derivatives as potential anticancer agents. Qi-Hua Yu, et al. RSC Med Chem. 2026 May 21;17(7). PMC13239623, S6

Automatic matches of the figure's words to Homo sapiens gene names (unchecked): PAM, LRIT1, SHCBP1, DECR1, ARSL
